Reaction: D-glutamine + H2O = D-glutamate + NH4(+)
Mass and charge balanced.
Compounds:
- D-glutamine (MNXM1819; chebi:58000), C5H10N2O3, charge 0, SMILES NC(=O)CC[C@@H]([NH3+])C(=O)[O-]
- H2O (WATER; mnx:WATER), H2O, charge 0, SMILES [H]O[H]
- D-glutamate (MNXM331; chebi:29986), C5H8NO4, charge -1, SMILES [NH3+][C@H](CCC(=O)[O-])C(=O)[O-]
- NH4(+) (MNXM729302; chebi:28938), H4N, charge 1, SMILES [H][N+]([H])([H])[H]

The same reaction in each source database:
- KEGG: D-Glutamine + H2O <=> D-Glutamate + Ammonia
- MetaCyc: D-glutamine + H2O = ammonium + D-glutamate
- Rhea: D-glutamine + H2O = D-glutamate + NH4(+)
- ModelSEED: H2O + D-Glutamine = NH3 + D-Glutamate
- ModelSEED: H2O + D-Glutamine = D-Glutamate + NH4+

Names: D-glutamine amidohydrolase; D-Glutamine amidohydrolase; D-glutaminase; R01579; glutaminase; glutamin-(asparagin-)ase
EC numbers: 3.5.1.2 (glutaminase); 3.5.1.35 (D-glutaminase); 3.5.1.38 (glutamin-(asparagin-)ase)
Source identifiers: KEGG R01579, MetaCyc D-GLUTAMINASE-RXN, Rhea 22840, ModelSEED rxn01153, ModelSEED rxn48115
MetaNetX MNXR107063
